Deoxy-uridine + Orthophosphate = 2-Deoxy-D-ribose 1-phosphate + Uracil ( Pyrimidine Nucleotides and Nucleosides metabolism )
Source: INOH, through Pathway Commons. Organism: Homo sapiens.
These relations were computed from reaction records, so a cited paper may support only one of the underlying steps. Where INOH names a whole class, such as kinases, every member is listed, tested or not.

Network:
- 2-Deoxy-D-ribose 1-phosphate is consumed under control of TYMP.
- 2'-deoxyuridine is consumed under control of TYMP [PMID 7284378].
- uracil is consumed under control of TYMP [PMID 1590793, 7284378, 14725767].
- 2-Deoxy-D-ribose 1-phosphate is used to produce 2'-deoxyuridine.
- 2'-deoxyuridine is used to produce 2-Deoxy-D-ribose 1-phosphate; uracil [PMID 1590793, 6087295, 7284378, 7488099, 9305963, 11278417 and 3 more].
- uracil is used to produce 2'-deoxyuridine [PMID 1590793, 6087295, 7284378, 7488099, 9305963, 11278417 and 3 more].
- TYMP controls production of 2-Deoxy-D-ribose 1-phosphate [PMID 11103787]; 2'-deoxyuridine [PMID 1590793, 7284378, 14725767]; uracil [PMID 7284378].
- 2-Deoxy-D-ribose 1-phosphate reacts with uracil.
- Orthophosphate reacts with 2'-deoxyuridine.

Genes (1): TYMP
Small molecules (4): 2'-deoxyuridine; 2-Deoxy-D-ribose 1-phosphate; Orthophosphate; uracil